Glycine and Serine Metabolism in Escherichia coli O103:H2 str. 12009
Subsystem of iECO103_1326, a genome-scale metabolic model of Escherichia coli O103:H2 str. 12009. It holds 14 reactions and 14 genes.

- NADP+ + D-Serine <=> 2-Aminomalonate semialdehyde + H+ + NADPH in the cytosol. D-serine dehydrogenase, encoded by ydfG. Rhea 30107, 30109; MetaNetX MNXR97797.
- NADP+ + L-Serine <=> 2-Aminomalonate semialdehyde + H+ + NADPH in the cytosol. L-serine dehydrogenase (EC 1.1.1.276), encoded by ydfG. Rhea 21596, 21599; KEGG R06126; MetaNetX MNXR101242.
- ATP + (R)-Glycerate => D-Glycerate 2-phosphate + ADP + H+ in the cytosol. Glycerate kinase (EC 2.7.1.31, 2.7.1.165), encoded by garK. Rhea 27380, 27378; KEGG R08572; MetaNetX MNXR100329.
- N-Methyltryptophan + H2O + O2 => Formaldehyde + Hydrogen peroxide + L-Tryptophan in the cytosol. N-methyltryptophan oxidase (EC 1.5.3.2), encoded by solA. Rhea 28009, 28008; MetaNetX MNXR101761.
- 3-Phospho-D-glycerate + NAD+ => 3-Phosphohydroxypyruvate + H+ + NADH in the cytosol. Phosphoglycerate dehydrogenase (EC 1.1.1.95), encoded by serA. Rhea 12644, 12643; KEGG R01513; MetaNetX MNXR102527.
- 3-Phosphohydroxypyruvate + L-Glutamate => 2-Oxoglutarate + O-Phospho-L-serine in the cytosol. Phosphoserine transaminase (EC 2.6.1.52), encoded by serC. Rhea 14331, 14329; KEGG R04173; MetaNetX MNXR103225.
- H2O + O-Phospho-L-serine => Phosphate + L-Serine in the cytosol. Phosphoserine phosphatase (L-serine) (EC 3.1.3.3), encoded by serB. Rhea 21208, 21211; KEGG R00582; MetaNetX MNXR103260.
- L-Serine + 5,6,7,8-Tetrahydrofolate <=> Glycine + H2O + 5,10-Methylenetetrahydrofolate in the cytosol. Glycine hydroxymethyltransferase, reversible (EC 2.1.2.1), encoded by glyA. Rhea 15481, 15483; KEGG R00945; MetaNetX MNXR100142.
- Acetyl-CoA + Glycine <=> L-2-Amino-3-oxobutanoate + CoA in the cytosol. Glycine C-acetyltransferase (EC 2.3.1.29, 2.3.1.37), encoded by kbl. Rhea 20736, 20737; KEGG R00371; MetaNetX MNXR100313.
- L-Serine => Ammonium + Pyruvate in the cytosol. L-serine deaminase (EC 4.3.1.15, 4.3.1.19, 4.3.1.17), encoded by tdcG or sdaA or sdaA or tnaA. Rhea 19170, 19169; KEGG R00220, R00223; MetaNetX MNXR104339.
- H2O + O-Phospho-L-serine => Phosphate + L-Serine in the periplasm. Phospho-L-serine phosphatase (periplasmic) (EC 3.1.3.3), encoded by aphA. Rhea 21208, 21211; KEGG R00582; MetaNetX MNXR103260.
- H2O + O2 + Sarcosine => Formaldehyde + Glycine + Hydrogen peroxide in the cytosol. Sarcosine oxidase (EC 1.5.3.1), encoded by solA. Rhea 13315, 13314; KEGG R00610; MetaNetX MNXR104272.
- D-Serine => Ammonium + Pyruvate in the cytosol. D-serine deaminase (EC 4.3.1.18), encoded by dsdA. Rhea 13980, 13979; KEGG R00221; MetaNetX MNXR104338.
- NAD+ + L-Threonine => L-2-Amino-3-oxobutanoate + H+ + NADH in the cytosol. L-threonine dehydrogenase (EC 1.1.1.103), encoded by tdh. Rhea 13161, 13164; KEGG R01465; MetaNetX MNXR103402.

Genes: ydfG, glyA, garK, kbl, solA, serA, serC, serB, aphA, dsdA, tdcG, sdaA, tnaA, tdh